One subsystem of OptFlux repository model iJK849, a genome-scale metabolic model of an organism that the file does not name: 4 reactions.

1. nitrate reductase (NADPH)
   hno3 + NADH + H+ -> hno2 + NAD+ + H2O  (cytosol)

2. nitrite transport
   hno2 [cytosol] -> hno2 [compartment p]

3. nitrite reductase
   hno2 + 6 rfdx + 7 H+ -> Ammonia + 2 H2O + 6 ofdx  (compartment p)

4. nitrite reductase
   hno2 + 3 NADPH + 4 H+ -> Ammonia + 3 NADP+ + H2O  (cytosol)

Subsystem: N-assim